Equation: Cypridina luciferin + O2 = oxidized Cypridina luciferin + hnu + CO2
Left side:
- Cypridina luciferin [Cypridina luciferin(1+)]: CHEBI:58006; formula C22H28N7O, charge 1; SMILES CC[C@H](C)c1nc2c(CCCNC(N)=[NH2+])[nH]c(-c3c[nH]c4ccccc34)cn-2c1=O
- O2 [dioxygen]: CHEBI:15379; formula O2, charge 0; SMILES O=O
Right side:
- oxidized Cypridina luciferin [oxidized Cypridina luciferin(1+)]: CHEBI:58059; formula C21H28N7O, charge 1; SMILES CC[C@H](C)C(=O)Nc1ncc(-c2c[nH]c3ccccc23)nc1CCCNC(N)=[NH2+]
- hnu [photon]: CHEBI:30212
- CO2 [carbon dioxide]: CHEBI:16526; formula CO2, charge 0; SMILES O=C=O
Reaction SMILES (left to right): [H][C@](C)(CC)/C1=N/C2=C(CCCNC(N)=[NH2+])NC(/C3=C/NC4=C3C=CC=C4)=CN2C1=O.O=O>>CC[C@H](C)C(=O)NC1=C(CCCNC(N)=[NH2+])N=C(C2=CNC3=CC=CC=C32)C=N1.O=C=O
Status: approved, chemically balanced.

Enzymes curated in Swiss-Prot (1 proteins, 1 organisms):
- Vargula hilgendorfii (Sea firefly) (Cypridina hilgendorfii): (P17554)

Literature: PMID:2771943, PMID:836314, PMID:4433517

Enzyme classification: EC 1.13.12.6, Cypridina-luciferin 2-monooxygenase
Gene Ontology function: GO:0047712 Cypridina-luciferin 2-monooxygenase activity
Cross-references: MetaCyc CYPRIDINA-LUCIFERIN-2-MONOOXYGENASE-RXN; KEGG R04063
Rhea entry RHEA:22760.
